MNXR170702: 3,4-dihydroxybenzoate:NADPH oxidoreductase (brominating, decarboxylating)

Reaction: 3,4-dihydroxybenzoate + 5 H(+) + 2 O2 + 2 NADPH + 2 bromide = CO2 + 2 NADP(+) + 3,5-dibromobenzene-1,2-diol + 4 H2O
Mass and charge balanced.
Compounds:
- 3,4-dihydroxybenzoate (MNXM1137687; chebi:36241), C7H5O4, charge -1, SMILES O=C([O-])C1=CC(O)=C(O)C=C1
- H(+) (MNXM1; mnx:PROTON), H, charge 1, SMILES [H+]
- O2 (MNXM735438; chebi:15379), O2, charge 0, SMILES O=O
- NADPH (MNXM738702; chebi:57783), C21H26N7O17P3, charge -4, SMILES NC(=O)C1=CN([C@@H]2O[C@H](COP(=O)([O-])OP(=O)([O-])OC[C@H]3O[C@@H](N4C=NC5=C4N=CN=C5N)[C@H](OP(=O)([O-])[O-])[C@@H]3O)[C@@H](O)[C@H]2O)C=CC1
- bromide (MNXM740736; chebi:15858), Br, charge -1, SMILES [Br-]
- CO2 (MNXM13; chebi:16526), CO2, charge 0, SMILES O=C=O
- NADP(+) (MNXM5; chebi:58349), C21H25N7O17P3, charge -3, SMILES NC(=O)C1=CC=C[N+]([C@@H]2O[C@H](COP(=O)([O-])OP(=O)([O-])OC[C@H]3O[C@@H](N4C=NC5=C4N=CN=C5N)[C@H](OP(=O)([O-])[O-])[C@@H]3O)[C@@H](O)[C@H]2O)=C1
- 3,5-dibromobenzene-1,2-diol (MNXM746116; chebi:140214), C6H4Br2O2, charge 0, SMILES OC1=C(O)C(Br)=CC(Br)=C1
- H2O (WATER; mnx:WATER), H2O, charge 0, SMILES [H]O[H]
EC numbers: 1.14.19.55 (4-hydroxybenzoate brominase (decarboxylating))

The same reaction in each source database:
- KEGG R12018 (3,4-dihydroxybenzoate:NADPH oxidoreductase (brominating, decarboxylating)): 3,4-Dihydroxybenzoate + 2 NADPH + 2 Bromide + 2 Oxygen + 4 H+ <=> 3,5-Dibromobenzene-1,2-diol + 2 NADP+ + CO2 + 4 H2O
- MetaCyc RXN-19114: protocatechuate + 2 bromide + 2 dioxygen + 2 NADPH + 5 H+ => 3,5-dibromocatechol + CO2 + 4 H2O + 2 NADP+
- Rhea 56368: 3,4-dihydroxybenzoate + 2 bromide + 2 NADPH + 2 O2 + 5 H(+) = 3,5-dibromobenzene-1,2-diol + CO2 + 2 NADP(+) + 4 H2O
- ModelSEED rxn41482: 2 NADPH + 2 O2 + 5 H+ + Protocatechuate + 2 HBr = 4 H2O + 2 NADP + CO2 + 3,5-dibromobenzene-1,2-diol
